Pathway figure: Transcriptional integration of metabolism by the nuclear sterol-activated receptors LXR and FXR
Paper: Transcriptional integration of metabolism by the nuclear sterol-activated receptors LXR and FXR. Anna C. Calkin, et al. Nat Rev Mol Cell Biol. ;13(4):213-224. PMC3597092, Figure 3
Possible Homo sapiens genes, matched automatically to the figure's text: SULT2A1, UGT2B4, CYP7A1, FAS, BAAT, FGF19

Caption: Farnesoid X receptor (FXR) mediates effects on multiple metabolic pathways in a tissue-specific manner. In the liver, FXR reduces conversion of cholesterol to bile acids by downregulating the expression of enzymes involved in bile acid synthesis, such as cytochrome P450 7A1 (CYP7A1) and CYP8B1. FXR also reduces bile acid toxicity in the liver by increasing other bile acid-modifying enzymes including sulphotransferase 2A1 (SULT2A1), UDP-glucuronosyltransferase 2B4 (UGT2B4) and CYP3A4. Bile acids are conjugated to either glycine or taurine before secretion into the bile; FXR enhances bile acid conjugation by increasing the expression of bile acid CoA synthase (BACS) and bile acid CoA–amino acid N-acetyltransferase (BAAT), and FXR promotes the transport of bile acids to the gall bladder via bile salt export pump (BSEP), multidrug resistance protein 2 (MDR2) and MDR3 (membrane transport proteins are depicted as ovals). Within the intestine, FXR reduces bile acid absorption via downregulation of the apical sodium-dependent bile acid transporter (ASBT), promotes bile acid movement across the enterocyte via ileal bile acid binding-protein (IBABP) and promotes recycling of bile acids to the liver via organic solute transporter-α (OSTα) and OSTβ. In addition, FXR reduces hepatic uptake of bile acids by reducing the expression of organic anion transporting polypeptide (OATP) and sodium taurocholate cotransporting polypeptide (NTCP). FXR also promotes the release of fibroblast growth factor 15 (FGF15) in mice or FGF19 in humans from the intestine. FGF15 or FGF19 travel to the liver, acting on FGF4 receptor (FGF4R) to reduce CYP7A1 expression and thus repress bile acid synthesis. In the liver, FXR also acts on glucose metabolism by reducing gluconeogenesis via the downregulation of phosphoenolpyruvate carboxykinase (PEPCK) and glucose-6-phosphatase (G6Pase), two key enzymes in the glucose synthesis pathway. Futhermore, FXR reduces lipogenesis via inhibition of sterol-regulatory element-binding protein 1C (SREBP1C) and fatty acid synthase (FAS).
